RRP15: innate immunity interactions
Curated in InnateDB. Organism: Homo sapiens.

- APP physically associates with RRP15 (physical association). protein array, PMID 21832049